N-terminal-L-leucyl-L-glutamyl-Protein (cpd36182) in ModelSEED biochemistry

formula C11H19N2O4R, charge 0; SMILES *C(=O)[C@H](CCC(=O)[O-])NC(=O)[C@@H]([NH3+])CC(C)C

Synonyms: L-leucyl-L-glutamyl-[protein]; Leu-Glu zwitterionic residue; N-terminal L-leucyl-L-glutamate residue; N-terminal L-leucyl-L-glutamyl-[protein]; a [protein] N-terminal L-leucyl-L-glutamate; leucylglutamyl zwitterionic residue

MetaCyc N-terminal-L-leucyl-L-glutamyl-Protein; ChEBI 133041

Formed in:
- Charged-LEU-tRNAs + L-Glutamyl-Peptides <=> LEU-tRNAs + N-terminal-L-leucyl-L-glutamyl-Protein (rxn47841)
- L-Leucyl-tRNA + N-terminal L-glutamyl-[protein] <=> H+ + tRNA(Leu) + N-terminal-L-leucyl-L-glutamyl-Protein (rxn52952)